Organism: Homo sapiens

Regulation collected from pathway and interaction resources:
CARM1 (Histone-arginine methyltransferase CARM1) inhibits [this gene product] [SIGNOR; PMID 27840030]
E2F4 (Transcription factor E2F4) regulates transcription of [this gene product] [HTRIdb; PMID 17531812]
Acetylation at Arg230 by CARM1 [SIGNOR; PMID 27840030]
Binding partners, no direction known: [this gene product] [HINT, HPRD; PMID 34547241, 35036692, 2775751]; MPP3 [HPRD, SPIKE; PMID 16169070]

Intercellular roles and location: ecm, extracellular, intracellular

Target: MDH1
Identifier: P40925
Protein name: Malate dehydrogenase, cytoplasmic